Pathway figure: Scheme summarizing the inhibition of H2O2-induced oxidant injury by FPNP via the up-regulation of antioxidant enzymes and TGFB/Smad pathway
Paper: Fermentation of Panax notoginseng root extract polysaccharides attenuates oxidative stress and promotes type I procollagen synthesis in human dermal fibroblast cells. Shiquan You, et al. BMC Complement Med Ther. 2021;21:34. PMC7807718, F6
Possible Homo sapiens genes, matched automatically to the figure's text: CAT, FH, SMAD2, SMAD7, ELN

Caption: Scheme summarizing the inhibition of H2O2-induced oxidant injury by FPNP via the up-regulation of antioxidant enzymes and TGF-β/Smad pathway
